Organism: Escherichia coli K-12 MG1655
EC: 1.6.5.2
General function: Cell wall/membrane/envelope biogenesis
Specific function: Quinone oxidoreductase that may play some additional role beyond quinone reduction. Potential redox sensor protein. Overexpression induces retardation of growth

Reactions:
NADH + NADPH + Hydrogen ion + Quinone <=> NAD + NADP + Hydroquinone

Pathways:
Ubiquinone and other terpenoid-quinone biosynthesis (ec00130)

Gene Ontology:
Function: binding; catalytic activity
Process: metabolic process

References:
PMID 9278503, PMID 7610040, PMID 16738553, PMID 18455185

Protein: Quinone oxidoreductase 2 (qorB, b4211, UniProt P39315)